MNXR161670: Phospholipid: diacylglycerol acyltransferase (14:0/20:5(5Z,8Z,11Z,14Z,17Z)/16:1(9Z))

Reaction: 1,2-Diacyl-sn-glycerol(14:0/20:5(5Z,8Z,11Z,14Z,17Z)) (MNXM1091508) + Phosphatidylethanolamine(18:0/16:1(9Z)) (MNXM1093868) = Triacylglycerol (14:0/20:5(5Z,8Z,11Z,14Z,17Z)/16:1(9Z)) (MNXM1094164) + 1-octadecanoyl-sn-glycero-3-phosphoethanolamine (MNXM722840)
Not balanced or not checked.
Compounds:
- 1,2-Diacyl-sn-glycerol(14:0/20:5(5Z,8Z,11Z,14Z,17Z)) (MNXM1091508; biggM:12dgr140205n3)
- Phosphatidylethanolamine(18:0/16:1(9Z)) (MNXM1093868; biggM:pe1801619Z)
- Triacylglycerol (14:0/20:5(5Z,8Z,11Z,14Z,17Z)/16:1(9Z)) (MNXM1094164; biggM:tag140205n31619Z)
- 1-octadecanoyl-sn-glycero-3-phosphoethanolamine (MNXM722840; chebi:75036), C23H48NO7P, charge 0, SMILES CCCCCCCCCCCCCCCCCC(=O)OC[C@@H](O)COP(=O)([O-])OCC[NH3+]

The same reaction in each source database:
- BiGG PLDAGAT_MYRS_EPA_HDE_PE_12_c (Phospholipid: diacylglycerol acyltransferase (14:0/20:5(5Z,8Z,11Z,14Z,17Z)/16:1(9Z))): 1-Acyl-sn-glycero-3-phosphoethanolamine (n-C18:0) + Triacylglycerol (14:0/20:5(5Z,8Z,11Z,14Z,17Z)/16:1(9Z)) = 1,2-Diacyl-sn-glycerol(14:0/20:5(5Z,8Z,11Z,14Z,17Z)) + Phosphatidylethanolamine(18:0/16:1(9Z))
